Reaction: UDP-N-acetyl-alpha-D-quinovosamine (MNXM1100502) + NADP(+) (MNXM5) = H(+) (MNXM1) + NADPH (MNXM738702) + UDP-2-acetamido-2,6-dideoxy-alpha-D-xylo-hex-4-ulose (MNXM741286)
Mass and charge balanced.

The same reaction in each source database:
- KEGG: UDP-2-acetamido-4-dehydro-2,6-dideoxyglucose + NADPH + H+ <=> UDP-2-acetamido-2,6-dideoxy-alpha-D-glucose + NADP+
- Rhea: UDP-N-acetyl-alpha-D-quinovosamine + NADP(+) = UDP-2-acetamido-2,6-dideoxy-alpha-D-xylo-hex-4-ulose + NADPH + H(+)

Names: UDP-N-acetyl-alpha-D-quinovosamine:NADP+ 4-dehydrogenase; UDP-N-acetyl-alpha-D-quinovosamine dehydrogenase
EC numbers: 1.1.1.-; 1.1.1.426 (UDP-N-acetyl-alpha-D-quinovosamine dehydrogenase)
Source identifiers: KEGG R12556, Rhea 68552
MetaNetX MNXR192700
